Organism: Homo sapiens

Causal relations, from stimulus to outcome:
GH1 (Somatotropin) up-regulates the activity of GHR by binding.
  Evidence (PMID 7862673; Homo sapiens): Although growth hormone (GH) receptors (GHRs) in many species bind human (h) GH as well as their own GH, the hGHR only binds primate GH.

GH1 up-regulates GHR by binding.
  Evidence (PMID 7862673; Homo sapiens): The hghr only binds primate gh. Arg43 in hghr interacts with asp171 of hgh.

GHR (Growth hormone receptor) up-regulates NFATC2 (indirect).
  Evidence (PMID 23612709; Homo sapiens): Activated NFATc2 stimulates myoblast fusion through the increased production of IL-4 and myoferlin. Possible stimuli for NFATc2 activation are PGF2α and GH.

GHR up-regulates the activity of MAP2K5 by phosphorylation.
  Evidence (PMID 23612709; Homo sapiens, skeletal muscle satellite cell, skeletal muscle): The MEK5-dependent activation of ERK5 promotes binding of the transcription factor SP1 to the promoter of the genes encoding the transcription factors Klf2 and Klf4, leading to their increased abundance. Subsequently, Klf2 and Klf4 bind to the Npnt promoter and induce the production of nephronectin during myoblast fusion

MAP2K5 (Dual specificity mitogen-activated protein kinase kinase 5) up-regulates the activity of MAPK7 by phosphorylation at Tyr221 (HQYFMTEyVATRWYR), Thr219 (AEHQYFMtEYVATRW).
  Evidence (PMID 23612709; Homo sapiens, skeletal muscle satellite cell, skeletal muscle): The MEK5-dependent activation of ERK5 promotes binding of the transcription factor SP1 to the promoter of the genes encoding the transcription factors Klf2 and Klf4, leading to their increased abundance. Subsequently, Klf2 and Klf4 bind to the Npnt promoter and induce the production of nephronectin during myoblast fusion
  Evidence (PMID 20667468; Homo sapiens, HeLa cell): ERK5 is a member of the mitogen-activated protein kinase (MAPK) family that, after stimulation, is activated selectively by dual phosphorylation in the TEY motif by MAPK kinase 5 (MEK5). ERK5 is activated selectively by dual phosphorylation on Thr218 and Tyr220 in the TEY motif by its only upstream kinase, MEK5, a member of the MEK

MAP2K5 up-regulates MAPK7 by phosphorylation.
  Evidence (PMID 12912994; Homo sapiens): Mek5 is the mapk kinase that phosphorylates and activates erk5 in response to growth factors, oxidative stress, and hyperosmotic conditions.
  Evidence (PMID 11782488; Homo sapiens): Kato et al. reported that mek5 specifically activates bmk1 but not other mammalian map kinasesin vivo.

NFATC2 (Nuclear factor of activated T-cells, cytoplasmic 2) up-regulates MYOF by transcriptional regulation (indirect).
  Evidence (PMID 23612709; Homo sapiens): Activated NFATc2 stimulates myoblast fusion through the increased production of IL-4 and myoferlin

NFATC2 increases the expression of MYOF by transcriptional regulation (indirect).
  Evidence (PMID 23612709; Homo sapiens, skeletal muscle): Activated NFATc2 stimulates myoblast fusion through the increased production of IL-4 and myoferlin

NFATC2 increases the expression of IL4 by transcriptional regulation (indirect).
  Evidence (PMID 11956291; Homo sapiens, T-lymphocyte): IRF4 synergizes with NFATc2 and the IL-4-inducing transcription factor, c-maf, to augment IL-4 promoter activity as well as to elicit significant levels of endogenous IL-4 production

NFATC2 up-regulates IL4 by transcriptional regulation (indirect).
  Evidence (PMID 23612709; Homo sapiens): Activated NFATc2 stimulates myoblast fusion through the increased production of IL-4 and myoferlin

IL4 (Interleukin-4) up-regulates Myoblast_fusion (phenotype) (indirect).
  Evidence (PMID 12757709; Mus musculus): These data demonstrate that following myotube formation, myotubes recruit myoblast fusion by secretion of IL-4, leading to muscle growth

MAPK7 (Mitogen-activated protein kinase 7) up-regulates MAP2K5 by phosphorylation at Ser137 (QHSSPAVsDSLPSNS), Ser149 (SNSLKKSsAELKKIL), Ser142 (AVSDSLPsNSLKKSS), Ser129 (VNTRAGPsQHSSPAV).
  Evidence (PMID 12628002; Homo sapiens, kidney): Phosphorylation and activation of extracellular-signal-regulated protein kinase 5 (erk5) by mitogen-activated protein kinase kinase 5 (mkk5)activated erk5 also phosphorylated mitogen-activated protein kinase kinase 5 (mkk5) extensively at ser(129), ser(137), ser(142) and ser(149)

MAPK7 up-regulates the activity of MAPK7 by phosphorylation at Thr733 (LPPVFSGtPKGSGAG), Ser731 (DPLPPVFsGTPKGSG), Ser803 (QREIQMDsPMLLADL), Ser567 (VLSDNDRsLLERWTR).
  Evidence (PMID 20667468; Homo sapiens, HeLa cell): Activated ERK5 undergoes autophosphorylation on its C-terminal half, necessary for maximal activation of ERK5 transcriptional activation. The Ser731 and Thr733 sites were previously shown to be ERK5 autophosphorylation sites in vitro and also in ERK5-overexpressing cells.Our data coincide with a recent study examining whole protein phosphorylation in HeLa cells arrested in G1 and mitotic phases [37] reported that Ser731 and Thr733, as well as Ser720, are phosphorylated in ERK5 during mitosis. We also identified two unreported ERK5 phosphorylation sites, Ser567 and Ser803.

MAPK7 increases the expression of KLF2 by transcriptional regulation (indirect).
  Evidence (PMID 23612709; Homo sapiens, skeletal muscle satellite cell, skeletal muscle): The MEK5-dependent activation of ERK5 promotes binding of the transcription factor SP1 to the promoter of the genes encoding the transcription factors Klf2 and Klf4, leading to their increased abundance. Subsequently, Klf2 and Klf4 bind to the Npnt promoter and induce the production of nephronectin during myoblast fusion

MAPK7 increases the expression of KLF4 by transcriptional regulation (indirect).
  Evidence (PMID 23612709; Homo sapiens): The MEK5-dependent activation of ERK5 promotes binding of the transcription factor SP1 to the promoter of the genes encoding the transcription factors Klf2 and Klf4, leading to their increased abundance. Subsequently, Klf2 and Klf4 bind to the Npnt promoter and induce the production of nephronectin during myoblast fusion

MYOF (Myoferlin) up-regulates Myoblast_fusion (phenotype) (indirect).
  Evidence (PMID 23612709; Homo sapiens): Activated NFATc2 stimulates myoblast fusion through the increased production of IL-4 and myoferlin
  Evidence (PMID 16280346; Mus musculus): These data support a role for myoferlin in the maturation of myotubes and the formation of large myotubes that arise from the fusion of myoblasts to multinucleate myotubes

KLF4 (Krueppel-like factor 4) increases the expression of NPNT by transcriptional regulation (indirect).
  Evidence (PMID 23612709; Homo sapiens, skeletal muscle satellite cell, skeletal muscle): The MEK5-dependent activation of ERK5 promotes binding of the transcription factor SP1 to the promoter of the genes encoding the transcription factors Klf2 and Klf4, leading to their increased abundance. Subsequently, Klf2 and Klf4 bind to the Npnt promoter and induce the production of nephronectin during myoblast fusion

KLF2 (Krueppel-like factor 2) increases the expression of NPNT by transcriptional regulation (indirect).
  Evidence (PMID 23612709; Homo sapiens, skeletal muscle satellite cell, skeletal muscle): The MEK5-dependent activation of ERK5 promotes binding of the transcription factor SP1 to the promoter of the genes encoding the transcription factors Klf2 and Klf4, leading to their increased abundance. Subsequently, Klf2 and Klf4 bind to the Npnt promoter and induce the production of nephronectin during myoblast fusion

NPNT (Nephronectin) up-regulates Myoblast_fusion (phenotype) (indirect).
  Evidence (PMID 23612709; Homo sapiens): The MEK5-dependent activation of ERK5 promotes binding of the transcription factor SP1 to the promoter of the genes encoding the transcription factors Klf2 and Klf4, leading to their increased abundance. Subsequently, Klf2 and Klf4 bind to the Npnt promoter and induce the production of nephronectin during myoblast fusion

Genes: GH1, GHR, IL4, KLF2, KLF4, MAP2K5, MAPK7, MYOF, NFATC2, NPNT

Pathway: Myoblast: GH-mediated fusion
SIGNOR pathway: SIGNOR-MyocGH

Growth hormone (GH) facilitates myoblast fusion to newly formed myotubes. The fusion process is promoted by the NFATc2 transcription factor coupled to the increased expression of Nephronectin.